Organism: Homo sapiens

Receptors in cell-cell communication lists:
- AGER (Advanced glycation end product-specific receptor): listed by Cellinker (via LIANA), LIANA consensus, NicheNet v2
- AXL (Tyrosine-protein kinase receptor UFO): listed by Cellinker (via LIANA), LIANA consensus, NicheNet v2
- CD69 (Early activation antigen CD69): listed by Cellinker (via LIANA), LIANA consensus, NicheNet v2
- ILDR1 (Immunoglobulin-like domain-containing receptor 1): listed by Cellinker (via LIANA), LIANA consensus, NicheNet v2
- MAG (Myelin-associated glycoprotein): listed by Cellinker (via LIANA), LIANA consensus, NicheNet v2
- MFAP3L (Microfibrillar-associated protein 3-like): listed by Cellinker (via LIANA), LIANA consensus, NicheNet v2
- MPIG6B (Megakaryocyte and platelet inhibitory receptor G6b): listed by Cellinker (via LIANA), LIANA consensus, NicheNet v2
- PILRA (Paired immunoglobulin-like type 2 receptor alpha): listed by Cellinker (via LIANA), LIANA consensus, NicheNet v2
- PILRB (Paired immunoglobulin-like type 2 receptor beta): listed by Cellinker (via LIANA), LIANA consensus, NicheNet v2
- SCN2B (Sodium channel regulatory subunit beta-2): listed by Cellinker (via LIANA), LIANA consensus, NicheNet v2
- SIGLEC7 (Sialic acid-binding Ig-like lectin 7): listed by Cellinker (via LIANA), LIANA consensus, NicheNet v2
- SIGLEC8 (Sialic acid-binding Ig-like lectin 8): listed by Cellinker (via LIANA), LIANA consensus, NicheNet v2
- CD200 (OX-2 membrane glycoprotein): listed by Cellinker (via LIANA), NicheNet v2
- SIGLEC1 (Sialoadhesin): listed by Cellinker (via LIANA), NicheNet v2

Ligand: MXRA5
Protein name: Matrix-remodeling-associated protein 5